Pathway figure: Control of AICD by ROS
Paper: T cell apoptosis and reactive oxygen species. David A. Hildeman, et al. J Clin Invest. 2003 Mar 1;111(5):575-581. PMC151907, Figure 2
Possible Homo sapiens genes, matched automatically to the figure's text: TRD, TRG, TRB, TRA, PPP3CB, PPP3CC, NFKB1, PPP3R1, PPP3CA, NFAT5, EGR3, NFATC2, EGR2, NFATC3, NFATC4, PPP3R2, NFATC1, FASLG

Caption: Control of AICD by ROS. T cell activation via TCRs leads to rapid generation of both superoxide and H2O2. TCR activation also leads to FasL induction. This occurs because TCR activation raises intracellular Ca2+ levels, thus activating the phosphatase calcineurin. Calcineurin dephosphorylates NFAT, and the now activated NFAT can migrate to the nucleus and contribute to FasL transcription directly via the NFAT-binding sites upstream of the gene. NFAT can also stimulate FasL transcription indirectly, by increasing transcription of the genes for the early growth response proteins Egr2 and Egr3, which in turn can themselves induce transcription of FasL. Another pathway that may be involved in FasL induction by ROS may involve signaling through NF-κB, via activation of IκB by H2O2. NFATp, phosphorylated NFAT.
